# Anandamide
KEGG compound C11695
Also called: Arachidonylethanolamide; N-(5Z,8Z,11Z,14Z-Eicosatetraenoyl)-ethanolamine; AEA

## Properties
- Formula: C22H37NO2
- Exact mass: 347.2824
- Mol weight: 347.53

## Reactions
- Anandamide + H2O <=> Arachidonate + Ethanolamine (R09536, EC 3.5.1.99)

## Pathways
- Neuroactive ligand-receptor interaction (map04080)
- Axon regeneration (map04361)
- Thermogenesis (map04714)
- Retrograde endocannabinoid signaling (map04723)
- Inflammatory mediator regulation of TRP channels (map04750)

## Classification
- Lipids > FA  Fatty acyls > FA08 Fatty amides > FA0804 N-acyl ethanolamines (endocannabinoids)

## Cross-references
- CAS: 94421-68-8
- PubChem: 13860
- LIPIDMAPS: LMFA08040001
- PDB-CCD: E7Y[PDBj]
- NIKKAJI: J535.861B
